Reaction catalysed:
- Preferential cleavage: Arg-|-Xaa bonds in fibrinogen to form fibrin and release fibrinopeptides A and B

Swiss-Prot proteins (1 in 1 organisms):
- Bitis gabonica (Gaboon adder) (Gaboon viper): P0C577

This is EC 3.4.21.55, venombin AB.
Other names: Bitis gabonica serine proteinase; gabonase
Class: Hydrolases (EC 3.-.-.-) > Acting on peptide bonds (peptidases) (EC 3.4.-.-) > Serine endopeptidases (EC 3.4.21.-)
Comments:
- From the venom of the Gaboon viper Bitis gabonica.
- Activates factor XIII.
- Not inhibited by antithrombin III/heparin or hirudin, unlike EC 3.4.21.5.
